Pathway figure: PI3K/Akt-mediated mTOR activation positively regulates protein synthesis
Paper: Make Yourself at Home: Viral Hijacking of the PI3K/Akt Signaling Pathway. Nora Diehl, et al. Viruses. 2013 Dec;5(12):3192-3212. PMC3967167, F5
Text mining of the figure suggests these Homo sapiens genes: RHEB, MTOR, EIF4E

Caption: PI3K/Akt-mediated mTOR activation positively regulates protein synthesis. Inhibitory phosphorylation by Akt prevents TSC-mediated stimulation of the GTPase Rheb, leading to the activation of mTOR. Activated mTOR then phosphorylates 4E-BP, thereby enabling eIF4F cap-binding complex formation and thus cap-dependent translation. It also phosphorylates S6K to facilitate ribosome biogenesis. Human cytomegalovirus (HCMV)-mediated phosphorylation of the eIF4F subunit eIF4E is both mTOR- and PI3K-independent, whereas its phosphorylation of 4E-BP is dependent on PI3K. This is also the case for the vaccinia virus (VACV)-mediated 4E-BP phosphorylation. Epstein-Barr virus (EBV) and adenovirus on the other hand seem to regulate translation in a PI3K and mTOR-dependent manner. Known viral proteins interacting with the cellular member of the signaling pathways are highlighted in red.
